Automatic matches of the figure's words to Homo sapiens gene names (unchecked): EBF2, EBF1, BIN2, NPR1

Caption: KEGG diagram of plant hormone signal transduction pathway under salt stress. Red box, up-regulated genes; green box, down-regulated genes; black box, no change in expression level compared to control. White in the box, no expression detected; blue, expression detected.
Paper: Transcriptome Analysis of the Salt-Treated Actinidia deliciosa (A. Chev.) C. F. Liang and A. R. Ferguson Plantlets. Jiexin Wu, et al. Curr Issues Mol Biol. 2023 May;45(5). PMC10217562, F5
Pathway figure: KEGG diagram of plant hormone signal transduction pathway under salt stress
